dalpatein and dalnigrein biosynthesis

Organisms with evidence: Dalbergia nigrescens
Source: MetaCyc

Identifier: PWY-5825
Synonyms: dalpatein glycoside hydrolysis; dalnigrein glycoside hydrolysis
Pathway class: Isoflavonoid Biosynthesis
Linked pathways: unknown isoflavone -> flavonoid biosynthesis
Expected taxonomic range: Fabaceae
Expected taxonomic range: Fabaceae
References: PMID 16098548, 17998137, 16814564

Summary:
The isoflavonoid glycosides in legumes have conserved patterns of glycosylations, the more abundant monosaccharides are usually β-glucopyranosides and the fewer dissacharides are also of the β-glucopyranosides type. There are some uncommon sugars reported, among them β-apiofuranose which is found invariably linked to C-4' of the isoflavone aglycone and also appears as a terminal sugar on various disaccharides [Vietch07].

The biosynthesis of legume isoflavonoid glycosides is poorly understood. A few isoflavonoid-specific glucotransferases have been cloned providing some insight into the mechanism of isoflavonoid production in legumes. Most of the plant glucosidases belong to the glucosyl hydrolase family (GH1). The 3 dimensional structure of these enzymes reveal a common α-/β- barrel [PMID 16814564].

In Dalbergia nigrescens, an isoflavonoid β-glucosidase has been isolated and cloned [PMID 17998137]. This enzyme hydrolyzes the natural substrates dalpatein and dalnigrein [PMID 16098548] by cleaving off only dissacharides, i.e. β-D-apiofuranosyl-(1->6)-D-glucose and not monosaccharides.

Reaction steps:
1. unknown isoflavone => dalpatein 7-O-β-D-apiofuranosyl-(1->6)-β-D-glucopyranoside (RXN-9164)
   no enzyme is linked to this step in the database
2. dalpatein 7-O-β-D-apiofuranosyl-(1->6)-β-D-glucopyranoside + H2O => dalpatein + β-D-apiofuranosyl-(1->6)-D-glucose (EC 3.2.1.161; RXN-9163)
   enzyme: 7- O -β-D-apiofuransyl-(1-6)-β-D-glucopyranosidase [Dalbergia nigrescens], encoded by Dnbglu2 (A3RF67)
3. unknown isoflavone => dalnigrein 7-O-β-D-apiofuranosyl-(1-6)-β-D-glucopyranoside (RXN-9166)
   no enzyme is linked to this step in the database
4. dalnigrein 7-O-β-D-apiofuranosyl-(1-6)-β-D-glucopyranoside + H2O => dalnigrein + β-D-apiofuranosyl-(1->6)-D-glucose (EC 3.2.1.161; 3.2.1.161-RXN)
   enzyme: 7-O-β-D-apiofuranosyl-(1-6)-β-D-glucopyranosidase [Dalbergia nigrescens], encoded by Dnbglu2 (A3RF67)

Genes (1): Dnbglu2
